# CRP-cAMP DNA-binding transcriptional dual regulator II

Organism: Escherichia coli K-12
Cofactors: cAMP

## Subunits
N-acetylglucosamine repressor (nagC, UniProt P0AF20). Acts as a repressor of the nagEBACD operon and acts both as an activator and a repressor for the transcription of the glmSU operon. Acts as a repressor of the nagEBACD operon and acts both as an activator and a repressor for the transcription of the glmSU operon..
cAMP-activated global transcriptional regulator CRP (crp, UniProt P0ACJ8). A global transcription regulator. Complexes with cyclic AMP (cAMP) which allosterically activates DNA binding (to consensus sequence 5'-AAATGTGATCTAGATCACATTT-3') to directly regulate the transcription of about 300 genes in about 200 operons and indirectly regulate the expression of about half the genome. There are 3 classes of CRP promoters; class I promoters have a single CRP-binding site upstream of the RNA polymerase (RNAP)-binding site, whereas in class II promoters the single CRP- and RNAP-binding site overlap, CRP making multiple contacts with RNAP. Class III promoters require multiple activator molecules, including at least one CRP dimer. It can act as an activator, repressor, coactivator or corepressor. Induces a severe bend in DNA (about 87 degrees), bringing upstream promoter elements into contact with RNAP. Acts as a negative regulator of its own synthesis as well as for adenylate cyclase (cyaA), which generates cAMP. High levels of active CRP are detrimental to growth (PubMed:16260780). Plays a major role in carbon catabolite repression (CCR). CCR involves cAMP, adenylate cyclase (cyaA), CRP and the EIIA-Glc component of the PTS (crr). In the presence of glucose EIIA-Glc is dephosphorylated, and does not activate adenylate cyclase, leading to reduced cAMP and thus decreased CRP activity. Also plays a role in many other processes (see PubMed:22573269).

## Reactions it takes part in
CRP-cAMP DNA-binding transcriptional dual regulator + NagC => CRP-cAMP DNA-binding transcriptional dual regulator II